iIS312: *Arginine and Proline Metabolism
Organism: Trypanosoma cruzi Dm28c
4 reactions and 4 genes.

reaction | equation | compartment | EC | gene rule | PMID
Arginase | L-Arginine + H2O → L Ornithine C5H13N2O2 + Urea | peroxisome/glyoxysome | - | TCDM_00553 | -
Arginyl-tRNA synthetase | L-Arginine + ATP C10H12N5O13P3 + TRNA(Arg) → AMP C10H12N5O7P + L-Arginyl-tRNA(Arg) + Diphosphate | cytosol | 6.1.1.19 | TCDM_04526 | -
Pyrroline-5-carboxylate reductase | 1-Pyrroline-5-carboxylate + 2 H+ + NADPH ⇌ NADP+ + L-Proline | cytosol | 1.5.1.2 | TCDM_02525 | -
Prolyl-tRNA synthetase | ATP C10H12N5O13P3 + L-Proline + TRNA(Pro) → AMP C10H12N5O7P + Diphosphate + L-Prolyl-tRNA(Pro) | cytosol | 6.1.1.15 | TCDM_05295 | -

Genes: TCDM_00553, TCDM_04526, TCDM_05295, TCDM_02525